Membrane binding and targetting of GAG proteins

Organism: Homo sapiens
Source: Reactome R-HSA-174490; GO: intracellular transport of virus (GO:0075733)

Part of: Synthesis And Processing Of GAG, GAGPOL Polyproteins

One of the mysteries of Gag protein involvement in HIV virion assembly is how the proteins are targeted to the proper membrane for budding. Infectious retroviruses do not bud from all of the available membrane surfaces within an infected cell, but primarily from the plasma membrane, which constitutes a small proportion of the total membrane surface in most cells. In polarized cells, the sites of budding are further restricted to the basolateral membrane.
References, PMID: 16683918, 15473846

Steps in order:

Step 1. N-myristoylation of GAG polyprotein by NMT2
The amino terminal glycine residue of HIV-1 Gag polyprotein is myristoylated (Henderson et al. 1992). Myristoylation of newly synthesized Gag occurs in the cytosol of the infected host cell, with myristoyl-CoA as the myristate donor and the host cell NMT2 enzyme as the catalyst. Human cells express two isoforms of N-myristoyl transferase (NMT) (Giang and Cravatt 1998). The argumant that the second isoform catalyzes this reaction is indirect, based on the the observations that a stable enzyme:substrate complex forms transiently during the reaction (Farazi et al. 2001), and that Gag polyprotein can be found complexed with NMT2 (but not NMT1) in HIV-1-infected human cells (Hill and Skowronski 2005).
Inputs: MYS-CoA + GAG Polyprotein (P04591)
Outputs: N-myristoyl GAG (P04591) protein + CoA-SH
Compartment: cytosol
Enzyme or catalyst: NMT2, glycylpeptide N-tetradecanoyltransferase activity (EC 2.3.1.97)
Where:
  MYS-CoA = myristoyl-CoA(4-)
  N-myristoyl GAG (P04591) protein: with N-myristoylglycine at 1
  CoA-SH = coenzyme A(4-)
References, PMID: 1548743, 15613341, 9506952, 11527981
Next: step 2

Step 2. Monoubiquitination of N-myristoyl GAG polyprotein
Cytosolic N-myristoyl Gag polyprotein is conjugated with a single molecule of ubiquitin. Conjugation is typically to one of two lysine residues in the p6 domain of Gag but can be to lysine residues in the MA, CA, NC, and SP2 domains of the protein. The specific host cell E2 and E3 proteins that mediate Gag ubiquitination have not been identified. The same studies that first identified the p6 ubiquitination sites in Gag also called the biological significance of Gag ubiquitination into question by demonstrating that Gag proteins in which the p6 ubiquitination sites had been removed by mutagenesis could still assemble efficiently into infectious viral particles (Ott et al. 1998, 2000). More recent work, however, has identified additional ubiquitination sites throughout the carboxyterminal region of the Gag polyprotein, and when all of these sites are removed by mutagenesis, both viral assembly involving the mutant Gag polyprotein and infectivity of the resulting viral particles are sharply reduced (Gottwein et al. 2006).
Inputs: N-myristoyl GAG (P04591) protein + ubiquitin
Outputs: monoubiquitinated N-myristoyl GAG (P04591) protein
Compartment: cytosol
Where:
  ubiquitin = any of RPS27A(1-76), UBA52(1-76), UBB(1-76), UBB(77-152), UBB(153-228), UBC(1-76), UBC(77-152), UBC(153-228), UBC(229-304), UBC(305-380), UBC(381-456), UBC(457-532), UBC(533-608), UBC(609-684)
  monoubiquitinated N-myristoyl GAG (P04591) protein = complex of N-myristoyl GAG (P04591) protein, ubiquitin
References, PMID: 11112487, 9525617, 16775314
Next: step 3

Step 3. Monoubiquitinated N-myristoyl GAG polyprotein is targeted to the late endosomal vesicle membrane by the ESCRT-I complex
Monoubiquitinated N-myristoyl Gag polyprotein associates with the ESCRT-1 complex at an endosomal membrane (Eastman et al. 2005; Martin-Serrano et al. 2003; Stuchell et al. 2004).
Inputs: monoubiquitinated N-myristoyl GAG (P04591) protein [cytosol]
Outputs: monoubiquitinated N-myristoyl GAG (P04591) protein [endosome membrane]
Enzyme or catalyst: ESCRT-I [endosome membrane], transmembrane protein transporter activity
Where:
  ESCRT-I = complex of VPS28, VPS37, TSG101, MVB12,UBAP1
  VPS37 = any of VPS37A, VPS37B, VPS37C, VPS37D
  MVB12,UBAP1 = any of MVB12, UBAP1
  MVB12 = any of MVB12A, MVB12B
References, PMID: 12663786, 15509564, 15218037
Next: step 4

Step 4. Transport of GAG to the Plasma Membrane
Assembling Gag molecules are largely derived from the rapidly diffusing cytoplasmic pool. Gag membrane targeting requires myristoylation and a subset of GAG molecules are shuttled to the plasma membrane in this way.
Inputs: monoubiquitinated N-myristoyl GAG (P04591) protein [endosome membrane]
Outputs: monoubiquitinated N-myristoyl GAG (P04591) protein [plasma membrane]
Enzyme or catalyst: ESCRT-I [endosome membrane], transmembrane protein transporter activity
References, PMID: 21289126

Participating genes (14): MVB12A, MVB12B, NMT2, RPS27A, TSG101, UBA52, UBAP1, UBB, UBC, VPS28, VPS37A, VPS37B, VPS37C, VPS37D
HIV-1 M:B_HXB2R genes: gag